Organism: Homo sapiens

Steps in order:

Step 1. N protein coats hRSV genomic (-)ssRNA
Inputs: 80 Protein N hendecamer [cytosol] + 129 Protein N decamer [cytosol] + Replicated hRSV A genomic (-)ssRNA (KT992094) [cytosol]
Outputs: Replicated hRSV A nucleocapsid [viral capsid]
In the human respiratory syncytial virus (hRSV) virion, N protein decamers constitute ~60% of the nucleocapsid, while N protein hendecamers constitute ~40% of the nucleocapsid (Tran et al. 2007). While it was initially suggested that each N protein monomer contacts 6 or 7 nucleotides of RSV genomic RNA (Tran et al. 2007), it has been demonstrated that each N protein monomer contacts 7 nucleotides of genomic RNA (Tawar et al. 2009) and that RSV ribonucleocapsid is a left-handed helix (Bakker et al. 2013; Liljeroos et al. 2013). Taking into account the ratio of N-decamers to N-hendecamers, the number of RNA nucleotides bound by each N protein monomer, and the length of the human RSV A genome of ~15200 nt, it is estimated that 129 N-decamers and 80 N-hendecamers coat the RSV genome to form the nucleocapsid.
Formation of a complex between nascent P and nascent N proteins may prevent premature association of N proteins with viral RNA (Castagné et al. 2004; Esneau et al. 2019).
Where:
  Protein N hendecamer = complex of 11 p-N
  p-N: with O4'-phospho-L-tyrosine at 38
  Protein N decamer = complex of 10 p-N
  Replicated hRSV A nucleocapsid = complex of 129 Protein N decamer, Replicated hRSV A genomic (-)ssRNA (KT992094), 80 Protein N hendecamer
Evidence (PubMed): 17170452, 19965480, 15166449, 23677789, 30626736
Follows, from another pathway: Protein N forms decamers; Protein N forms hendecamers
Followed by: step 2

Step 2. Packaging of RdRP complex with replicated hRSV A nucleocapsid
Inputs: Replicated hRSV A nucleocapsid [viral capsid] + 209 RdRP:p-M2-1 [cytosol]
Outputs: Replicated hRSV A nucleocapsid:Packaged RdRP:p-M2-1 [cytosol]
Based on mass spectroscopy of purified viral particles of human respiratory syncytial virus (RSV) A2, the ratio of P protein to M2-1 protein is ~1:1 (Radhakrishnan et al. 2010). This is expected based on the knowledge that this is the ratio in the viral RNA-dependent RNA polymerase (RdRP) complex, where both proteins are present as tetramers. The ratio of the L protein, the catalytic subunit of RdRP, to P protein and M2-1 protein is ~1:3 (Radhakrishnan et al. 2010), close to the expected ratio of 1:4, as the L protein participates as a monomer in the RdRP complex. Slight divergence from the expected ratio may be due to the large size of the L protein (Radhakrishnan et al. 2010). The ratio of P protein and M2-1 protein to N protein is lower than but close to ~1:2 (Radhakrishnan et al. 2010).
Based on the curatorial estimation that viral genomic RNA is packaged around 209 oligomeric rings of N protein, of which 129 are N decamers (10 N subunits) and 80 are N hendecamers (11 N subunits), and taking into consideration the experimentally determined length of RSV genomic RNA (Bose et al. 2015), number of genomic RNA nucleotides bound by each N subunit (Tawar et al. 2009), and the ratio of N decamers to N hendecamers in RSV nucleocapsids (Tran et al. 2007), the total number of N proteins in a viral nucleocapsid is expected to be 2170. If each N oligomeric ring binds one RdRP complex, this would result in the total number of 832 P proteins, 832 M2-1 proteins, and 209 L proteins in a viral particle. This is close to the ratios observed by mass spectrometry analysis.
Virion assembly occurs in cytoplasmic inclusion bodies localized in the vicinity of the plasma membrane region where virus filaments, which represent budding virions, form. Each infected cell usually contains several viral inclusion bodies of irregular shape and varying sizes (Radhakrishnan et al. 2010).
Where:
  RdRP:p-M2-1 = complex of p-M2-1 tetramer, RdRP
  p-M2-1 tetramer = complex of 4 p-M2-1:Zn2+
  p-M2-1:Zn2+ = complex of p-M2-1, Zn2+
  p-M2-1: with O-phospho-L-serine at 58, O-phospho-L-serine at 61
  RdRP = complex of L:Mg2+, P tetramer
  L:Mg2+ = complex of Nascent L, Mg2+
  P tetramer = complex of 4 p-P
  p-P: with O-phospho-L-serine at 54, O-phospho-L-serine at 116, O-phospho-L-serine at 117, O-phospho-L-serine at 119, O-phospho-L-serine at 156, O-phospho-L-serine at 232, O-phospho-L-serine at 237, O-phospho-L-threonine at 108
  Replicated hRSV A nucleocapsid:Packaged RdRP:p-M2-1 = complex of Replicated hRSV A nucleocapsid, 209 RdRP:p-M2-1
Evidence (PubMed): 19965480, 17170452, 25793751, 20530633
Followed by: step 3

Step 3. Formation of hRSV A matrix lattice
Inputs: Replicated hRSV A nucleocapsid:Packaged RdRP:p-M2-1 + 1085 p-M dimer
Outputs: Matrix lattice-enclosed replicated hRSV A nucleocapsid
Location: cytosol
Based on mass spectroscopy of purified viral particles of human respiratory syncytial virus (RSV) A2, the ratio of matrix protein M to nucleocapsid protein N is ~1:1 (Radhakrishnan et al. 2010). Based on the curatorial estimation that viral genomic RNA is packaged around 209 oligomeric rings of N protein, of which 129 are N decamers (10 N subunits) and 80 are N hendecamers (11 N subunits), and taking into consideration the experimentally determined length of RSV genomic RNA (Bose et al. 2015), number of genomic RNA nucleotides bound by each N subunit (Tawar et al. 2009), and the ratio of N decamers to N hendecamers in RSV nucleocapsids (Tran et al. 2007), the total number of N proteins in a viral nucleocapsid is expected to be 2170. As M protein forms dimers, which are a prerequisite for further oligomerization during matrix lattice formation as well as formation of viral filaments and viral budding (Förster et al. 2015), we are showing that 1085 M dimers are involved in formation of the matrix lattice around the nucleocapsid.
Virion assembly occurs in cytoplasmic inclusion bodies localized in the vicinity of the plasma membrane region where virus filaments, which represent budding virions, form. Each infected cell usually contains several viral inclusion bodies of irregular shape and varying sizes (Radhakrishnan et al. 2010).
Based on cryogenic electron microscopy (cryoEM) and cryogenic electron tomography (cryoET), M protein dimers form a helical lattice that constitutes an endoskeleton under the viral envelope (Conley et al. 2022; Sibert et al. 2021).
Where:
  p-M dimer = complex of 2 Protein M
  Protein M: with O-phospho-L-serine at 95, O-phospho-L-threonine at 205
  Matrix lattice-enclosed replicated hRSV A nucleocapsid = complex of Replicated hRSV A nucleocapsid:Packaged RdRP:p-M2-1, 1085 p-M dimer
Evidence (PubMed): 34935163, 19965480, 17170452, 25793751, 20530633, 25673702
Followed by: step 4

Step 4. Budding of hRSV A virions from infected cell
Inputs: 10 p-SH pentamer [plasma membrane] + 542 F trimer [plasma membrane] + Matrix lattice-enclosed replicated hRSV A nucleocapsid [cytosol] + 54 Mature G [plasma membrane]
Outputs: Replicated hRSV A virion [extracellular region]
Activated by: HSP90 dimer [cytosol]
Based on mass spectroscopy of purified viral particles of human respiratory syncytial virus (RSV) A2, the ratio of fusion protein F to nucleocapsid protein N is ~3:4, while the ratio of mature glycoprotein G to F protein is ~1:30. This low G to F ratio could, however, be due to the hydrophobic nature of the G protein, which makes its recovery difficult, as well its heavy glycosylation, which interferes with peptide identification by mass spectroscopy (Radhakrishnan et al. 2010). In the same study, the SH protein was not detected, which may also have been a consequence of SH being highly hydrophobic.
In this reaction, we are showing SH protein in ~1:1 ratio with the G protein. Based on the curatorial estimation that viral genomic RNA is packaged around 209 oligomeric rings of N protein, of which 129 are N decamers (10 N subunits) and 80 are N hendecamers (11 N subunits), and taking into considerations the experimentally determined length of RSV genomic RNA (Bose et al. 2015), number of genomic RNA nucleotides bound by each N subunit (Tawar et al. 2009), and the ratio of N decamers to N hendecamers in RSV nucleocapsids (Tran et al. 2007), the total number of N proteins in a viral nucleocapsid is expected to be 2170. As the F protein forms trimers, and SH protein forms pentamers, we are showing that 542 F trimers, 54 G proteins, and 10 SH protein pentamers become embedded in the virion membrane.
Budding virions are observed as viral filaments at the plasma membrane of infected cells. Viral filaments are connected with cytoplasmic inclusion bodies where the virion assembly occurs. Viral nucleocapsids appear as strands along the length of viral filaments, with some viral filaments containing more than one viral nucleocapsid (Radhakrishnan et al. 2010; Liljeroos et al. 2013; Conley et al. 2022).
Based on cryogenic electron microscopy (cryoEM) and cryogenic electron tomography (cryoET), glycoproteins that stud the viral envelope are clustered in pairs and helically ordered; an organization that is coordinated by the M protein lattice (Conley et al. 2022; Liljeroos et al. 2013; Sibert et al. 2021).
The cortical actin network takes part in formation of viral filaments. In particular, the association of beta-actin (ACTB), filamin-1 (FLNA), and cofilin-1(CFL1) with viral filaments has been confirmed (Radhakrishnan et al. 2010, Huong et al. 2016). HSP90A is needed for formation of mature virions and both isoforms of HSP90A (HSP90AA1, and HSP90AB1) can be found as components of viral filaments (Radhakrishnan et al. 2010).
Where:
  p-SH pentamer = complex of 5 p-SH
  p-SH: with O4'-phospho-L-tyrosine
  F trimer = complex of 3 F1:F2
  F1:F2 = complex of Crosslinked F1, Crosslinked F2
  Crosslinked F1: with N-glycosylated residue at 500, N-palmitoyl-L-cysteine at 550, half cystine at 439, half cystine at 212
  Crosslinked F2: with N-glycosylated residue at 27, N-glycosylated residue at 70, half cystine at 37, half cystine at 69
  Mature G: with N-glycosylated residue, N-palmitoyl-L-cysteine, O-glycosyl-L-threonine, O-glucosyl-L-serine
  Replicated hRSV A virion = complex of 10 p-SH pentamer, Matrix lattice-enclosed hRSV A nucleocapsid, 480 F trimer, 48 Mature G
  Matrix lattice-enclosed hRSV A nucleocapsid = complex of hRSV A nucleocapsid:Packaged RdRP:p-M2-1, 1085 p-M dimer
  hRSV A nucleocapsid:Packaged RdRP:p-M2-1 = complex of 209 RdRP:p-M2-1, hRSV A nucleocapsid
  hRSV A nucleocapsid = complex of 129 Protein N decamer, 80 Protein N hendecamer, hRSV A genomic (-)ssRNA (KT992094)
  HSP90 dimer = complex of 2 HSP90AA1,HSP90AB1
  HSP90AA1,HSP90AB1 = any of HSP90AA1(2-732), HSP90AB1(2-724)
Evidence (PubMed): 34935163, 19965480, 17170452, 27464695, 25793751, 20530633, 23776214

Participating genes (2): HSP90AA1, HSP90AB1
Human respiratory syncytial virus A2 genes: F, G, L, M, M2-1, N, P, SH
Human respiratory syncytial virus A genes: KT992094

Name of the pathway: Assembly and release of respiratory syncytial virus (RSV) virions
Reactome R-HSA-9820962; GO: response to virus (GO:0009615)

Part of: Respiratory Syncytial Virus Infection Pathway

A mature virion of the respiratory syncytial virus (RSV) consists of the ribonucleoprotein complex (RNP) surrounded by the protein matrix and a lipid bilayer envelope. The RNP is composed of the genomic negative sense single-stranded (-ssRNA) that is tightly associated with the N protein (nucleoprotein) and the RNA-dependent RNA polymerase complex (RdRP). The RdRP consists of the L protein subunit (large polymerase subunit), the P protein subunit (phosphoprotein polymerase cofactor), and the M2-1 protein, which acts as a transcription processivity factor. The matrix consists of the M (matrix) protein. The M2-1 protein serves as the bridge between the RNP and the M protein. The matrix supports the viral envelope. The viral envelope contains three embedded viral proteins: fusion protein (F), attachment protein (G), and a small hydrophobic protein (SH). The M protein associates with the cytoplasmic domain of the F protein. The SH protein forms a pentameric ion channel in the viral envelope and is thought to delay apoptosis of infected cells. The assembly and budding of RSV virions primarily occurs at the apical surface of ciliated airway epithelial cells where viral filaments containing RNPs form. The budding of RSV virions requires interactions between viral proteins, host cytoskeletal proteins, and membrane. For review, please refer to Shaikh and Crowe 2013, and Battles and McLellan 2019.
Based on the findings that P, M, and F proteins are sufficient for formation of viral‑like particles (VLPs), P protein, particularly its highly phosphorylated serine/threonine‑rich region between amino acids 39 and 57 that likely interacts with M and/or F proteins, may play an important role in the assembly (Meshram and Oomens 2019).
Evidence (PubMed): 30723301, 23252497, 31009855